Larocque2014 - Clostridium metabolic network reconstruction (BioModels MODEL1407050000): Histidine metabolism
Organism: Clostridioides difficile 630
11 reactions.

reaction | equation | compartment | EC | gene rule | PMID
N-carbamoul-L-aspartate hydrolase | CO2 + ammonia + L-aspartate <-> H2O + N-carbamoyl-L-aspartate | cytosol | 3.5.1.87 | - | -
ATP phosphoribosyltransferase | ATP + 5-phospho-alpha-D-ribose 1-diphosphate -> diphosphate + phosphoribosyl-ATP | cytosol | 2.4.2.17 | - | -
phosphoribosyl-ATP diphosphatase | H2O + phosphoribosyl-ATP -> diphosphate + 1-(5-phospho-D-ribosyl)-AMP | cytosol | 3.6.1.31 | - | -
phosphoribosyl-AMP cyclohydrolase | H2O + 1-(5-phospho-D-ribosyl)-AMP -> 1-(5-phosphoribosyl)-5-[(5-phosphoribosylamino)methylideneamino]imidazole-4-carboxamide | cytosol | 3.5.4.19 | - | -
1-(5-phosphoribosyl)-5-[(5-phosphoribosylamino)methylideneamino]imidazole-4-carboxamide isomerase | 1-(5-phosphoribosyl)-5-[(5-phosphoribosylamino)methylideneamino]imidazole-4-carboxamide -> phosphoribulosylformimino-AICAR-P | cytosol | 5.3.1.16 | - | -
imidazole glycerol phosphate synthase | L-glutamine + phosphoribulosylformimino-AICAR-P -> L-glutamate + D-erythro-imidazole-glycerol-phosphate + aminoimidazole carboxamide ribonucleotide | cytosol | 2.4.2.-, 4.1.3.- | - | -
imidazoleglycerol-phosphate dehydratase | D-erythro-imidazole-glycerol-phosphate -> H2O + imidazole acetol-phosphate | cytosol | 4.2.1.19 | - | -
histidinol-phosphate transaminase | L-glutamate + imidazole acetol-phosphate -> 2-oxoglutarate + L-histidinol-phosphate | cytosol | 2.6.1.9 | - | -
histidinol-phosphatase | H2O + L-histidinol-phosphate -> phosphate + histidinol | cytosol | 3.1.3.15 | - | -
histidinol:NAD+ oxidoreductase | NAD+ + histidinol -> NADH + H+ + histidinal | cytosol | 1.1.1.23 | - | -
histidinal:NAD+ oxidoreductase | H2O + NAD+ + histidinal -> NADH + H+ + L-histidine | cytosol | 1.1.1.23 | - | -